NAXD
Organism: Homo sapiens
Identifier: Q8IW45
Protein name: ATP-dependent (S)-NAD(P)H-hydrate dehydratase

Regulation collected from pathway and interaction resources:
- E2F4 (Transcription factor E2F4) regulates transcription of NAXD [HTRIdb; PMID 17531812]
- Binding partners, no direction known: KRTAP10-7 [HuRI, IntAct; PMID 25416956, 32296183]; KRTAP10-8 [HuRI, IntAct; PMID 25416956, 32296183]; SGTA [HuRI, IntAct; PMID 21516116, 25416956, 32296183]

Intercellular roles and location: intracellular, transmembrane